Pathway figure: Toxoplasma and Eimeria co-opt the host cFos expression for intracellular development in mammalian cells
Paper: Toxoplasma and Eimeria co-opt the host cFos expression for intracellular development in mammalian cells. Bingjian Ren, et al. Comput Struct Biotechnol J. 2021;19:719-731. PMC7817532, F2
Automatic matches of the figure's words to Homo sapiens gene names (unchecked): TNF, RHOA, PIK3R3, PIK3R1, PIK3CB, ADRB2, RRAS2, RHO, GHRL, CALM3, CREB5, CAMK2D, EP300, GLI3, JUN, BDNF, FOS, HIP1, CFTR, ATP2B1, ATP1A1, GRIA4, GRIA3

Caption: cAMP signaling is one of several differentially-modulated signaling cascades in coccidian-infected YAMC cells. (A) Signaling pathways regulated upon infection by T. gondii or E. falciformis. Significantly-altered genes were analyzed for KEGG pathway enrichment and selected transduction cascades shared by both parasites were plotted. For an inclusive list of enriched pathways, refer to . The pathways were enriched using DAVID v6.7 (EASE score ≤ 0.1). (B) Scheme depicting transcriptional reprogramming of cAMP signaling in parasitized host cells. Genes shown with colored symbols are regulated by either or both pathogens. Heatmap blocks next to individual genes illustrate the fold-change according to the actual up- or down-regulation relative to uninfected controls.
